Reaction: NADH + H+ + 1-Fluoro-3-hydroxyacetonephosphate <-> NAD+ + 1-Fluorodeoxyglycerol 3-phosphate (SABIO-RK)

Oryctolagus cuniculus: glycerol-3-phosphate dehydrogenase (NAD+) (EC 1.1.1.8).
  - NADH + 1-Fluoro-3-hydroxyacetonephosphate + H+ => NAD+ + 1-Fluorodeoxyglycerol 3-phosphate; rate law Michaelis-Menten; pH 7.5, 22 °C; concentration(unknown compound) 3e-09 M, Km(1-Fluoro-3-hydroxyacetonephosphate) 0.05 ± 0.01 M, kcat 816.7 s^-1, concentration(NADH) 0.0001 M